Pathway: pentose phosphate pathway
Organism: Methanococcus vannielii (strain ATCC 35089 / DSM 1224 / JCM 13029 / OCM 148 / SB)

Class: Carbohydrate degradation

Sub-pathway: D-ribose 5-phosphate from D-ribulose 5-phosphate (non-oxidative stage)
Step 1 of 1: Ribose-5-phosphate isomerase A, gene rpiA (Mevan_0505), UniProt A6UPJ0, EC 5.3.1.6
  aldehydo-D-ribose 5-phosphate = D-ribulose 5-phosphate [RHEA:14657]
  Function: Catalyzes the reversible conversion of ribose-5-phosphate to ribulose 5-phosphate.
  Evidence for the pathway: by sequence model

Sub-pathway: D-glyceraldehyde 3-phosphate and beta-D-fructose 6-phosphate from D-ribose 5-phosphate and D-xylulose 5-phosphate (non-oxidative stage)
Step 2 of 3: Transaldolase, gene tal (Mevan_0618), UniProt A6UPV2, EC 2.2.1.2
  D-sedoheptulose 7-phosphate + D-glyceraldehyde 3-phosphate = D-erythrose 4-phosphate + beta-D-fructose 6-phosphate [RHEA:17053]
  Location: Cytoplasm
  Evidence for the pathway: by sequence model
